microRNA: hsa-miR-933
Species: Homo sapiens
Database: miRTarBase
Content: experimentally tested microRNA to target interactions; genes are those of the organism named

Weak evidence from HITS-CLIP, PMID 19536157 (1):
- SOX5 (SRY-box transcription factor 5)

Weak evidence from HITS-CLIP, PMID 23313552 (3):
APAF1, PAX4, SLCO3A1

Weak evidence from HITS-CLIP, PMID 23824327 (5):
LRRTM2 FAM163A TBC1D16 ARNT AFF2

Weak evidence from HITS-CLIP, PMID 24906430 (2):
- BCAS1 (brain enriched myelin associated protein 1)
- ZRANB1 (zinc finger RANBP2-type containing 1)

Weak evidence from HITS-CLIP, PMID 27418678 (5):
SMAD4, UBE2E3, SSX5, TLR5, SCN1A

Weak evidence from PAR-CLIP, PMID 23592263 (3):
- C1orf226 (chromosome 1 open reading frame 226)
- MXRA7 (matrix remodeling associated 7)
- TERF2IP (TERF2 interacting protein)

Weak evidence from PAR-CLIP, PMID 27292025 (2):
KIF3A TMBIM6
